Type: protein
Organism: Homo sapiens

Targets:
- [this protein] up-regulates the activity of IRAK1 by phosphorylation at Thr387, Ser376. PMID 11960013, PMID 17337443
- [this protein] up-regulates the activity of [this protein] by phosphorylation at Ser346, Thr342, Thr345. PMID 24567333, PMID 17141195
- [this protein] up-regulates NCF1 by phosphorylation at Thr356, Thr133, Ser320, Ser288, Ser345. PMID 17217339
- [this protein] up-regulates the activity of PELI1 by phosphorylation at Thr80, Thr86, Ser82, Ser293, Ser76, Thr288, Ser78. PMID 19264966
- [this protein] up-regulates PELI2 by phosphorylation. PMID 12860405

Regulator: IRAK4
Identifier: Q9NWZ3
Protein name: Interleukin-1 receptor-associated kinase 4